# NADH:ubiquinone reductase (non-electrogenic)
KEGG ortholog K17871
Symbol: ndh1
EC: 1.6.5.9

## Functional classification
* KEGG Orthology (KO) > Not Included in Pathway or Brite > Unclassified: metabolism > Enzymes with EC numbers
* Enzymes > 1. Oxidoreductases > 1.6  Acting on NADH or NADPH > 1.6.5  With a quinone or similar compound as acceptor > 1.6.5.9  NADH:ubiquinone reductase (non-electrogenic)

## Genes in model organisms
* Saccharomyces cerevisiae (budding yeast): NDE2, NDI1, NDE1
* Arabidopsis thaliana (thale cress): NDA1, NDB4, NDA2, NDB2, NDB3, NDB1

## References
* de Vries S and Grivell LA. Purification and characterization of a rotenone-insensitive NADH:Q6 oxidoreductase from mitochondria of Saccharomyces cerevisiae. Eur J Biochem 176:377-84 (1988) PMID:3138118
* Kerscher SJ et al. A single external enzyme confers alternative NADH:ubiquinone oxidoreductase activity in Yarrowia lipolytica. J Cell Sci 112 ( Pt 14):2347-54 (1999)
